Hayer2005_AMPAR_traff_model0 (BioModels MODEL9086207764) (part 1 of 7)

Publication: PMID 16110334

Compartments: default_compartment (size 1e-18); geometry (size 9e-17); geometry_sbo_1_sbc_ (size 1e-17); geometry_sbo_2_sbc_ (size 5e-15)

Species
- Ca [geometry]: initial 0.08
- CaMKII_slash_CaMKII [geometry]: initial 20
- CaMKII_slash_CaMKII_minus_CaM [geometry]: initial 0
- CaMKII_slash_CaMKII_minus_thr286_star__minus_CaM [geometry]: initial 0
- CaMKII_slash_CaMKII_star__star__star_ [geometry]: initial 0
- CaMKII_slash_CaMKII_minus_thr286 [geometry]: initial 0
- CaMKII_slash_tot_CaM_CaMKII_slash_CaM_act_305_slash_CaM_act_305_cplx [geometry]: initial 6.3263e-11
- CaMKII_slash_tot_CaM_CaMKII_slash_CaM_act_286_slash_CaM_act_286_cplx [geometry]: initial 2.44537e-08
- CaMKII_slash_tot_autonomous_CaMKII_slash_auton_305_slash_auton_305_cplx [geometry]: initial 4.90056e-08
- CaMKII_slash_tot_autonomous_CaMKII_slash_auton_286_slash_auton_286_cplx [geometry]: initial 1.89444e-05
- CaMKII_slash_CaMK_minus_thr305 [geometry]: initial 0
- CaMKII_slash_CaMKII_minus_thr305_minus_PSD [geometry_sbo_1_sbc_]: initial 0
- CaMKII_slash_CaMKII_star__star__star__minus_PSD [geometry_sbo_1_sbc_]: initial 0
- CaMKII_slash_CaMKII_minus_PSD [geometry_sbo_1_sbc_]: initial 0
- CaMKII_slash_NMDAR [geometry_sbo_1_sbc_]: initial 120
- CaMKII_slash_CaMKII_minus_thr286_minus_PSD [geometry_sbo_1_sbc_]: initial 0
- CaMKII_slash_CaMKII_minus_CaM_minus_PSD [geometry_sbo_1_sbc_]: initial 0
- CaMKII_slash_CaMKII_minus_thr286_minus_CaM_minus_PSD [geometry_sbo_1_sbc_]: initial 0
- CaMKII_slash_tot_minus_auto_minus_PSD_slash_auton_minus_305_minus_PSD_slash_auton_minus_305_minus_PSD_cplx [geometry_sbo_1_sbc_]: initial 0
- CaMKII_slash_tot_minus_auto_minus_PSD_slash_auton_minus_286_minus_PSD_slash_auton_minus_286_minus_PSD_cplx [geometry_sbo_1_sbc_]: initial 0
- CaMKII_slash_basal_CaMKII_PSD [geometry_sbo_1_sbc_]: initial 2
- CaMKII_slash_actCaMKII_minus_PSD_slash_CaMKII_slash_CaMKII_cplx [geometry_sbo_1_sbc_]: initial 7.1375e-215
- CaMKII_slash_actCaMKII_minus_PSD_slash_CaMKII_sbo_1_sbc__slash_CaMKII_sbo_1_sbc__cplx [geometry_sbo_1_sbc_]: initial 3.588e-215
- CaMKII_slash_actCaMKII_minus_PSD_slash_CaMKII_sbo_2_sbc__slash_CaMKII_sbo_2_sbc__cplx [geometry_sbo_1_sbc_]: initial 3.588e-215
- CaMKII_slash_actCaMKII_minus_PSD_slash_CaMKII_sbo_3_sbc__slash_CaMKII_sbo_3_sbc__cplx [geometry_sbo_1_sbc_]: initial 1.80017e-215
- CaMKII_slash_actCaMKII_minus_PSD_slash_CaMKII_sbo_4_sbc__slash_CaMKII_sbo_4_sbc__cplx [geometry_sbo_1_sbc_]: initial 7.1375e-215
- CaMKII_slash_actCaMKII_minus_PSD_slash_CaMKII_sbo_5_sbc__slash_CaMKII_sbo_5_sbc__cplx [geometry_sbo_1_sbc_]: initial 3.588e-215
- CaMKII_slash_actCaMKII_minus_PSD_slash_CaMKII_sbo_6_sbc__slash_CaMKII_sbo_6_sbc__cplx [geometry_sbo_1_sbc_]: initial 3.588e-215
- CaMKII_slash_actCaMKII_minus_PSD_slash_CaMKII_sbo_7_sbc__slash_CaMKII_sbo_7_sbc__cplx [geometry_sbo_1_sbc_]: initial 1.80017e-215
- CaMKII_slash_actCaMKII_minus_PSD_slash_CaMKII_sbo_8_sbc__slash_CaMKII_sbo_8_sbc__cplx [geometry_sbo_1_sbc_]: initial 4.06667e-215
- CaMKII_slash_actCaMKII_minus_PSD_slash_CaMKII_sbo_9_sbc__slash_CaMKII_sbo_9_sbc__cplx [geometry_sbo_1_sbc_]: initial 2.04433e-215
- CaMKII_slash_actCaMKII_minus_PSD_slash_CaMKII_sbo_10_sbc__slash_CaMKII_sbo_10_sbc__cplx [geometry_sbo_1_sbc_]: initial 2.04433e-215
- CaMKII_slash_actCaMKII_minus_PSD_slash_CaMKII_sbo_11_sbc__slash_CaMKII_sbo_11_sbc__cplx [geometry_sbo_1_sbc_]: initial 1.02567e-215
- CaMKII_slash_actCaMKII_minus_PSD_slash_CaMKII_sbo_12_sbc__slash_CaMKII_sbo_12_sbc__cplx [geometry_sbo_1_sbc_]: initial 4.06667e-215
- CaMKII_slash_actCaMKII_minus_PSD_slash_CaMKII_sbo_13_sbc__slash_CaMKII_sbo_13_sbc__cplx [geometry_sbo_1_sbc_]: initial 2.04433e-215
- CaMKII_slash_actCaMKII_minus_PSD_slash_CaMKII_sbo_14_sbc__slash_CaMKII_sbo_14_sbc__cplx [geometry_sbo_1_sbc_]: initial 2.04433e-215
- CaMKII_slash_actCaMKII_minus_PSD_slash_CaMKII_sbo_15_sbc__slash_CaMKII_sbo_15_sbc__cplx [geometry_sbo_1_sbc_]: initial 1.02567e-215
- CaMKII_slash_tot_minus_CaM_minus_CaMKII_minus_PSD_slash_CaM_minus_act_minus_305_minus_PSD_slash_CaM_minus_act_minus_305_minus_PSD_cplx [geometry_sbo_1_sbc_]: initial 0
- CaMKII_slash_tot_minus_CaM_minus_CaMKII_minus_PSD_slash_CaM_minus_act_minus_286_minus_PSD_slash_CaM_minus_act_minus_286_minus_PSD_cplx [geometry_sbo_1_sbc_]: initial 0
- CaM_slash_CaM [geometry]: initial 26.3333
- CaM_slash_neurogranin_minus_CaM [geometry]: initial 0
- CaM_slash_neurogranin_star_ [geometry]: initial 0
- CaM_slash_neurogranin [geometry]: initial 10
- CaM_slash_CaM_minus_PSD [geometry_sbo_1_sbc_]: initial 26.3333
- CaM_slash_neurogranin_minus_CaM_PSD [geometry_sbo_1_sbc_]: initial 0
- CaM_slash_neurogranin_PSD [geometry_sbo_1_sbc_]: initial 10
- CaM_slash_neurogranin_star__PSD [geometry_sbo_1_sbc_]: initial 0
- CaM_slash_CaM_minus_TR2_minus_Ca2 [geometry]: initial 0
- CaM_slash_CaM_minus_Ca3 [geometry]: initial 0
- CaM_slash_CaM_minus_Ca4_minus_PSD [geometry_sbo_1_sbc_]: initial 0
- CaM_slash_CaM_minus_Ca3_minus_PSD [geometry_sbo_1_sbc_]: initial 0
- CaM_slash_CaM_minus_TR2_minus_Ca2_minus_PSD [geometry_sbo_1_sbc_]: initial 0
- CaM_slash_CaM_minus_Ca4 [geometry]: initial 0
- PP1_slash_I1 [geometry]: initial 1.8
- PP1_slash_I1_star_ [geometry]: initial 0
- PP1_slash_PP1_minus_I1_star_ [geometry]: initial 0
- PP1_slash_PP1_minus_I1 [geometry]: initial 0
- PP1_slash_PP2A [geometry]: initial 0.111111
- PP1_slash_PP2A_slash_PP2A_minus_dephosph_minus_I1_slash_PP2A_minus_dephosph_minus_I1_cplx [geometry]: initial 1.99333e-06
- PP1_slash_PP2A_slash_PP2A_minus_dephosph_minus_PP1_minus_I_star__slash_PP2A_minus_dephosph_minus_PP1_minus_I_star__cplx [geometry]: initial 0.00691
- PP1_slash_PP2A_slash_PP2A_minus_dephosph_minus_I1_PSD_slash_PP2A_minus_dephosph_minus_I1_PSD_cplx [geometry]: initial 2.21556e-07
- PP1_slash_PP2A_slash_PP2A_minus_dephosph_minus_PP1_minus_I_star__PSD_slash_PP2A_minus_dephosph_minus_PP1_minus_I_star__PSD_cplx [geometry]: initial 0.00127907
- PP1_slash_PP1_minus_active [geometry]: initial 1.8
- PP1_slash_PP1_minus_active_slash_Deph_minus_thr286_slash_Deph_minus_thr286_cplx [geometry]: initial 0
- PP1_slash_PP1_minus_active_slash_Deph_minus_thr286b_slash_Deph_minus_thr286b_cplx [geometry]: initial 0
- PP1_slash_PP1_minus_active_slash_Deph_minus_thr305_slash_Deph_minus_thr305_cplx [geometry]: initial 0
- PP1_slash_PP1_minus_active_slash_Deph_minus_thr286c_slash_Deph_minus_thr286c_cplx [geometry]: initial 0
- PP1_slash_PP1_minus_active_slash_Deph_minus_thr305a_slash_Deph_minus_thr305a_cplx [geometry]: initial 0
- PP2B_slash_CaNAB [geometry]: initial 1
- PP2B_slash_CaNAB_minus_Ca2 [geometry]: initial 0
- PP2B_slash_CaNAB_minus_Ca4 [geometry]: initial 0
- PP2B_slash_CaNAB_minus_Ca4_slash_dephosph_inhib1_noCaM_slash_dephosph_inhib1_noCaM_cplx [geometry]: initial 0
- PP2B_slash_CaNAB_minus_Ca4_slash_dephosph_inhib1_noCaM_PSD_slash_dephosph_inhib1_noCaM_PSD_cplx [geometry]: initial 0
- PP2B_slash_CaM_Ca_n_minus_CaNAB [geometry]: initial 0
- PP2B_slash_CaM_Ca_n_minus_CaNAB_slash_dephosph_neurogranin_slash_dephosph_neurogranin_cplx [geometry]: initial 0
- PP2B_slash_CaM_Ca_n_minus_CaNAB_slash_dephosph_inhib1_slash_dephosph_inhib1_cplx [geometry]: initial 0
- PP2B_slash_CaM_Ca_n_minus_CaNAB_slash_dephosph_minus_PP1_minus_I_star__slash_dephosph_minus_PP1_minus_I_star__cplx [geometry]: initial 0
- PP2B_slash_CaM_Ca_n_minus_CaNAB_slash_dephosph_inhib1_PSD_slash_dephosph_inhib1_PSD_cplx [geometry]: initial 0
- PP2B_slash_CaM_Ca_n_minus_CaNAB_slash_dephosph_minus_PP1_minus_I_star__PSD_slash_dephosph_minus_PP1_minus_I_star__PSD_cplx [geometry]: initial 0
- PP2B_slash_CaM_Ca_n_minus_CaNAB_slash_PP2B_sbo_17_sbc__slash_PP2B_sbo_17_sbc__cplx [geometry]: initial 0
- PP2B_slash_CaM_Ca_n_minus_CaNAB_slash_PP2B_sbo_18_sbc__slash_PP2B_sbo_18_sbc__cplx [geometry]: initial 0
- PP2B_slash_CaM_Ca_n_minus_CaNAB_slash_PP2B_sbo_19_sbc__slash_PP2B_sbo_19_sbc__cplx [geometry]: initial 0
- PP2B_slash_CaM_Ca_n_minus_CaNAB_slash_PP2B_sbo_20_sbc__slash_PP2B_sbo_20_sbc__cplx [geometry]: initial 0
- PP2B_slash_CaM_Ca_n_minus_CaNAB_slash_PP2B_sbo_21_sbc__slash_PP2B_sbo_21_sbc__cplx [geometry]: initial 0
- PP2B_slash_CaM_Ca_n_minus_CaNAB_slash_PP2B_sbo_22_sbc__slash_PP2B_sbo_22_sbc__cplx [geometry]: initial 0
- PP2B_slash_CaM_Ca_n_minus_CaNAB_slash_PP2B_sbo_23_sbc__slash_PP2B_sbo_23_sbc__cplx [geometry]: initial 0
- PP2B_slash_CaM_Ca_n_minus_CaNAB_slash_PP2B_sbo_24_sbc__slash_PP2B_sbo_24_sbc__cplx [geometry]: initial 0
- PP2B_slash_CaM_Ca_n_minus_CaNAB_slash_PP2B_sbo_25_sbc__slash_PP2B_sbo_25_sbc__cplx [geometry]: initial 0
- PP2B_slash_CaM_Ca_n_minus_CaNAB_slash_PP2B_sbo_26_sbc__slash_PP2B_sbo_26_sbc__cplx [geometry]: initial 0
- PP2B_slash_CaM_Ca_n_minus_CaNAB_slash_PP2B_sbo_27_sbc__slash_PP2B_sbo_27_sbc__cplx [geometry]: initial 0
- PP2B_slash_CaM_Ca_n_minus_CaNAB_slash_PP2B_sbo_28_sbc__slash_PP2B_sbo_28_sbc__cplx [geometry]: initial 0
- PP2B_slash_CaM_Ca_n_minus_CaNAB_slash_PP2B_sbo_29_sbc__slash_PP2B_sbo_29_sbc__cplx [geometry]: initial 0
- PP2B_slash_CaM_Ca_n_minus_CaNAB_slash_PP2B_sbo_30_sbc__slash_PP2B_sbo_30_sbc__cplx [geometry]: initial 0
- PP2B_slash_CaM_Ca_n_minus_CaNAB_slash_PP2B_sbo_31_sbc__slash_PP2B_sbo_31_sbc__cplx [geometry]: initial 0
- PP2B_slash_CaM_Ca_n_minus_CaNAB_slash_PP2B_sbo_32_sbc__slash_PP2B_sbo_32_sbc__cplx [geometry]: initial 0
- AC_slash_AC1 [geometry]: initial 0.0740741
- PP2B_slash_CaM_Ca_n_minus_CaNAB_slash_PP2B_slash_PP2B_cplx [geometry]: initial 0
- PP2B_slash_CaM_Ca_n_minus_CaNAB_slash_PP2B_sbo_1_sbc__slash_PP2B_sbo_1_sbc__cplx [geometry]: initial 0
- PP2B_slash_CaM_Ca_n_minus_CaNAB_slash_PP2B_sbo_2_sbc__slash_PP2B_sbo_2_sbc__cplx [geometry]: initial 0
- PP2B_slash_CaM_Ca_n_minus_CaNAB_slash_PP2B_sbo_3_sbc__slash_PP2B_sbo_3_sbc__cplx [geometry]: initial 0
- PP2B_slash_CaM_Ca_n_minus_CaNAB_slash_PP2B_sbo_4_sbc__slash_PP2B_sbo_4_sbc__cplx [geometry]: initial 0
- PP2B_slash_CaM_Ca_n_minus_CaNAB_slash_PP2B_sbo_5_sbc__slash_PP2B_sbo_5_sbc__cplx [geometry]: initial 0
- PP2B_slash_CaM_Ca_n_minus_CaNAB_slash_PP2B_sbo_6_sbc__slash_PP2B_sbo_6_sbc__cplx [geometry]: initial 0
- PP2B_slash_CaM_Ca_n_minus_CaNAB_slash_PP2B_sbo_7_sbc__slash_PP2B_sbo_7_sbc__cplx [geometry]: initial 0
- PP2B_slash_CaM_Ca_n_minus_CaNAB_slash_PP2B_sbo_8_sbc__slash_PP2B_sbo_8_sbc__cplx [geometry]: initial 0
- PP2B_slash_CaM_Ca_n_minus_CaNAB_slash_PP2B_sbo_9_sbc__slash_PP2B_sbo_9_sbc__cplx [geometry]: initial 0
- PP2B_slash_CaM_Ca_n_minus_CaNAB_slash_PP2B_sbo_10_sbc__slash_PP2B_sbo_10_sbc__cplx [geometry]: initial 0
- PP2B_slash_CaM_Ca_n_minus_CaNAB_slash_PP2B_sbo_11_sbc__slash_PP2B_sbo_11_sbc__cplx [geometry]: initial 0
- PP2B_slash_CaM_Ca_n_minus_CaNAB_slash_PP2B_sbo_12_sbc__slash_PP2B_sbo_12_sbc__cplx [geometry]: initial 0
- PP2B_slash_CaM_Ca_n_minus_CaNAB_slash_PP2B_sbo_13_sbc__slash_PP2B_sbo_13_sbc__cplx [geometry]: initial 0
- PP2B_slash_CaM_Ca_n_minus_CaNAB_slash_PP2B_sbo_14_sbc__slash_PP2B_sbo_14_sbc__cplx [geometry]: initial 0
- PP2B_slash_CaM_Ca_n_minus_CaNAB_slash_PP2B_sbo_15_sbc__slash_PP2B_sbo_15_sbc__cplx [geometry]: initial 0
- PP2B_slash_CaM_Ca_n_minus_CaNAB_slash_dephosph_neurogranin_PSD_slash_dephosph_neurogranin_PSD_cplx [geometry]: initial 0
- PKA_slash_R2C2 [geometry]: initial 0.5
- PKA_slash_R2C2_minus_cAMP [geometry]: initial 0
- PKA_slash_R2C2_minus_cAMP2 [geometry]: initial 0
- PKA_slash_R2C2_minus_cAMP3 [geometry]: initial 0
- PKA_slash_R2C2_minus_cAMP4 [geometry]: initial 0
- PKA_slash_R2C_minus_cAMP4 [geometry]: initial 0
- PKA_slash_R2_minus_cAMP4 [geometry]: initial 0
- PKA_slash_PKA_minus_inhibitor [geometry]: initial 0.259259
- PKA_slash_inhibited_minus_PKA [geometry]: initial 0
- PKA_slash_PKA_minus_active [geometry]: initial 0
- PKA_slash_PKA_minus_active_slash_phosph_minus_PDE_slash_phosph_minus_PDE_cplx [geometry]: initial 0
- PKA_slash_PKA_minus_active_slash_PKA_minus_phosph_minus_I1_slash_PKA_minus_phosph_minus_I1_cplx [geometry]: initial 0
- PKA_slash_PKA_minus_active_slash_PKA_minus_phosph_minus_I1_PSD_slash_PKA_minus_phosph_minus_I1_PSD_cplx [geometry]: initial 0
- PKA_slash_PKA_minus_active_slash_PKA_sbo_17_sbc__slash_PKA_sbo_17_sbc__cplx [geometry]: initial 0
- PKA_slash_PKA_minus_active_slash_PKA_sbo_16_sbc__slash_PKA_sbo_16_sbc__cplx [geometry]: initial 0
- PKA_slash_PKA_minus_active_slash_PKA_sbo_18_sbc__slash_PKA_sbo_18_sbc__cplx [geometry]: initial 0
- PKA_slash_PKA_minus_active_slash_PKA_sbo_19_sbc__slash_PKA_sbo_19_sbc__cplx [geometry]: initial 0
- PKA_slash_PKA_minus_active_slash_PKA_sbo_20_sbc__slash_PKA_sbo_20_sbc__cplx [geometry]: initial 0
- PKA_slash_PKA_minus_active_slash_PKA_sbo_21_sbc__slash_PKA_sbo_21_sbc__cplx [geometry]: initial 0
- PKA_slash_PKA_minus_active_slash_PKA_sbo_22_sbc__slash_PKA_sbo_22_sbc__cplx [geometry]: initial 0
- PKA_slash_PKA_minus_active_slash_PKA_sbo_23_sbc__slash_PKA_sbo_23_sbc__cplx [geometry]: initial 0
- PKA_slash_PKA_minus_active_slash_PKA_sbo_24_sbc__slash_PKA_sbo_24_sbc__cplx [geometry]: initial 0
- PKA_slash_PKA_minus_active_slash_PKA_sbo_25_sbc__slash_PKA_sbo_25_sbc__cplx [geometry]: initial 0
- PKA_slash_PKA_minus_active_slash_PKA_sbo_26_sbc__slash_PKA_sbo_26_sbc__cplx [geometry]: initial 0
- PKA_slash_PKA_minus_active_slash_PKA_sbo_27_sbc__slash_PKA_sbo_27_sbc__cplx [geometry]: initial 0
- PKA_slash_PKA_minus_active_slash_PKA_sbo_28_sbc__slash_PKA_sbo_28_sbc__cplx [geometry]: initial 0
- PKA_slash_PKA_minus_active_slash_PKA_sbo_29_sbc__slash_PKA_sbo_29_sbc__cplx [geometry]: initial 0
- PKA_slash_PKA_minus_active_slash_PKA_sbo_30_sbc__slash_PKA_sbo_30_sbc__cplx [geometry]: initial 0
- PKA_slash_PKA_minus_active_slash_PKA_sbo_31_sbc__slash_PKA_sbo_31_sbc__cplx [geometry]: initial 0
- PKA_slash_PKA_minus_active_slash_PKA_slash_PKA_cplx [geometry]: initial 0
- PKA_slash_PKA_minus_active_slash_PKA_sbo_1_sbc__slash_PKA_sbo_1_sbc__cplx [geometry]: initial 0
- PKA_slash_PKA_minus_active_slash_PKA_sbo_2_sbc__slash_PKA_sbo_2_sbc__cplx [geometry]: initial 0
- PKA_slash_PKA_minus_active_slash_PKA_sbo_3_sbc__slash_PKA_sbo_3_sbc__cplx [geometry]: initial 0
- PKA_slash_PKA_minus_active_slash_PKA_sbo_4_sbc__slash_PKA_sbo_4_sbc__cplx [geometry]: initial 0
- PKA_slash_PKA_minus_active_slash_PKA_sbo_5_sbc__slash_PKA_sbo_5_sbc__cplx [geometry]: initial 0
- PKA_slash_PKA_minus_active_slash_PKA_sbo_6_sbc__slash_PKA_sbo_6_sbc__cplx [geometry]: initial 0
- PKA_slash_PKA_minus_active_slash_PKA_sbo_7_sbc__slash_PKA_sbo_7_sbc__cplx [geometry]: initial 0
- PKA_slash_PKA_minus_active_slash_PKA_sbo_8_sbc__slash_PKA_sbo_8_sbc__cplx [geometry]: initial 0
- PKA_slash_PKA_minus_active_slash_PKA_sbo_9_sbc__slash_PKA_sbo_9_sbc__cplx [geometry]: initial 0
- PKA_slash_PKA_minus_active_slash_PKA_sbo_10_sbc__slash_PKA_sbo_10_sbc__cplx [geometry]: initial 0
- PKA_slash_PKA_minus_active_slash_PKA_sbo_11_sbc__slash_PKA_sbo_11_sbc__cplx [geometry]: initial 0
- PKA_slash_PKA_minus_active_slash_PKA_sbo_12_sbc__slash_PKA_sbo_12_sbc__cplx [geometry]: initial 0
- PKA_slash_PKA_minus_active_slash_PKA_sbo_13_sbc__slash_PKA_sbo_13_sbc__cplx [geometry]: initial 0
- PKA_slash_PKA_minus_active_slash_PKA_sbo_14_sbc__slash_PKA_sbo_14_sbc__cplx [geometry]: initial 0
- PKA_slash_PKA_minus_active_slash_PKA_sbo_15_sbc__slash_PKA_sbo_15_sbc__cplx [geometry]: initial 0
- AC_slash_AC1_minus_CaM [geometry]: initial 0
- AC_slash_AC2_star_ [geometry]: initial 0
- AC_slash_AC2 [geometry]: initial 0.0740741
- AC_slash_AMP [geometry]: initial 0
- AC_slash_cAMP_minus_PDE [geometry]: initial 0.555556
- AC_slash_cAMP_minus_PDE_slash_PDE_slash_PDE_cplx [geometry]: initial 0
- AC_slash_cAMP_minus_PDE_star_ [geometry]: initial 0
- AC_slash_cAMP_minus_PDE_star__slash_PDE_star__slash_PDE_star__cplx [geometry]: initial 0
- AC_slash_PDE1 [geometry]: initial 2.59259
- AC_slash_PDE1_slash_PDE1_slash_PDE1_cplx [geometry]: initial 0
- AC_slash_CaM_dot_PDE1 [geometry]: initial 0
- AC_slash_CaM_dot_PDE1_slash_CaM_dot_PDE1_slash_CaM_dot_PDE1_cplx [geometry]: initial 0
- AC_slash_cAMP_in_dend [geometry_sbo_2_sbc_]: initial 0
- AC_slash_cAMP [geometry]: initial 0
- Ca_minus_PSD [geometry_sbo_1_sbc_]: initial 0.08
- PP1_PSD_slash_I1 [geometry_sbo_1_sbc_]: initial 4
- PP1_PSD_slash_I1_star_ [geometry_sbo_1_sbc_]: initial 0
- PP1_PSD_slash_PP1_minus_I1_star_ [geometry_sbo_1_sbc_]: initial 0
- PP1_PSD_slash_PP1_minus_I1 [geometry_sbo_1_sbc_]: initial 0
- PP1_PSD_slash_PP1_minus_active_PSD [geometry_sbo_1_sbc_]: initial 4
- PP1_PSD_slash_PP1_minus_active_PSD_slash_Deph_minus_thr286_slash_Deph_minus_thr286_cplx [geometry_sbo_1_sbc_]: initial 0
- PP1_PSD_slash_PP1_minus_active_PSD_slash_Deph_minus_thr286b_slash_Deph_minus_thr286b_cplx [geometry_sbo_1_sbc_]: initial 0
- PP1_PSD_slash_PP1_minus_active_PSD_slash_Deph_minus_thr305_slash_Deph_minus_thr305_cplx [geometry_sbo_1_sbc_]: initial 0
- PP1_PSD_slash_PP1_minus_active_PSD_slash_Deph_minus_thr286c_slash_Deph_minus_thr286c_cplx [geometry_sbo_1_sbc_]: initial 0
- PP1_PSD_slash_PP1_minus_active_PSD_slash_PP1_slash_PP1_cplx [geometry_sbo_1_sbc_]: initial 0
- PP1_PSD_slash_PP1_minus_active_PSD_slash_PP1_sbo_1_sbc__slash_PP1_sbo_1_sbc__cplx [geometry_sbo_1_sbc_]: initial 0
- PP1_PSD_slash_PP1_minus_active_PSD_slash_PP1_sbo_2_sbc__slash_PP1_sbo_2_sbc__cplx [geometry_sbo_1_sbc_]: initial 0
- PP1_PSD_slash_PP1_minus_active_PSD_slash_PP1_sbo_3_sbc__slash_PP1_sbo_3_sbc__cplx [geometry_sbo_1_sbc_]: initial 0
- PP1_PSD_slash_PP1_minus_active_PSD_slash_PP1_sbo_4_sbc__slash_PP1_sbo_4_sbc__cplx [geometry_sbo_1_sbc_]: initial 0
- PP1_PSD_slash_PP1_minus_active_PSD_slash_PP1_sbo_5_sbc__slash_PP1_sbo_5_sbc__cplx [geometry_sbo_1_sbc_]: initial 0
- PP1_PSD_slash_PP1_minus_active_PSD_slash_PP1_sbo_6_sbc__slash_PP1_sbo_6_sbc__cplx [geometry_sbo_1_sbc_]: initial 0
- PP1_PSD_slash_PP1_minus_active_PSD_slash_PP1_sbo_7_sbc__slash_PP1_sbo_7_sbc__cplx [geometry_sbo_1_sbc_]: initial 0
- PP1_PSD_slash_PP1_minus_active_PSD_slash_PP1_sbo_8_sbc__slash_PP1_sbo_8_sbc__cplx [geometry_sbo_1_sbc_]: initial 0
- PP1_PSD_slash_PP1_minus_active_PSD_slash_PP1_sbo_9_sbc__slash_PP1_sbo_9_sbc__cplx [geometry_sbo_1_sbc_]: initial 0
- PP1_PSD_slash_PP1_minus_active_PSD_slash_PP1_sbo_10_sbc__slash_PP1_sbo_10_sbc__cplx [geometry_sbo_1_sbc_]: initial 0
- PP1_PSD_slash_PP1_minus_active_PSD_slash_PP1_sbo_11_sbc__slash_PP1_sbo_11_sbc__cplx [geometry_sbo_1_sbc_]: initial 0
- PP1_PSD_slash_PP1_minus_active_PSD_slash_PP1_sbo_12_sbc__slash_PP1_sbo_12_sbc__cplx [geometry_sbo_1_sbc_]: initial 0
- PP1_PSD_slash_PP1_minus_active_PSD_slash_PP1_sbo_13_sbc__slash_PP1_sbo_13_sbc__cplx [geometry_sbo_1_sbc_]: initial 0
- PP1_PSD_slash_PP1_minus_active_PSD_slash_PP1_sbo_14_sbc__slash_PP1_sbo_14_sbc__cplx [geometry_sbo_1_sbc_]: initial 0
- PP1_PSD_slash_PP1_minus_active_PSD_slash_PP1_sbo_15_sbc__slash_PP1_sbo_15_sbc__cplx [geometry_sbo_1_sbc_]: initial 0
- PP1_PSD_slash_PP1_minus_active_PSD_slash_PP1_sbo_16_sbc__slash_PP1_sbo_16_sbc__cplx [geometry_sbo_1_sbc_]: initial 0
- PP1_PSD_slash_PP1_minus_active_PSD_slash_PP1_sbo_17_sbc__slash_PP1_sbo_17_sbc__cplx [geometry_sbo_1_sbc_]: initial 0
- PP1_PSD_slash_PP1_minus_active_PSD_slash_PP1_sbo_18_sbc__slash_PP1_sbo_18_sbc__cplx [geometry_sbo_1_sbc_]: initial 0
- PP1_PSD_slash_PP1_minus_active_PSD_slash_PP1_sbo_19_sbc__slash_PP1_sbo_19_sbc__cplx [geometry_sbo_1_sbc_]: initial 0
- PP1_PSD_slash_PP1_minus_active_PSD_slash_PP1_sbo_20_sbc__slash_PP1_sbo_20_sbc__cplx [geometry_sbo_1_sbc_]: initial 0
- PP1_PSD_slash_PP1_minus_active_PSD_slash_PP1_sbo_21_sbc__slash_PP1_sbo_21_sbc__cplx [geometry_sbo_1_sbc_]: initial 0
- PP1_PSD_slash_PP1_minus_active_PSD_slash_PP1_sbo_22_sbc__slash_PP1_sbo_22_sbc__cplx [geometry_sbo_1_sbc_]: initial 0
- PP1_PSD_slash_PP1_minus_active_PSD_slash_PP1_sbo_23_sbc__slash_PP1_sbo_23_sbc__cplx [geometry_sbo_1_sbc_]: initial 0
- PP1_PSD_slash_PP1_minus_active_PSD_slash_PP1_sbo_24_sbc__slash_PP1_sbo_24_sbc__cplx [geometry_sbo_1_sbc_]: initial 0
- PP1_PSD_slash_PP1_minus_active_PSD_slash_PP1_sbo_25_sbc__slash_PP1_sbo_25_sbc__cplx [geometry_sbo_1_sbc_]: initial 0
- PP1_PSD_slash_PP1_minus_active_PSD_slash_PP1_sbo_26_sbc__slash_PP1_sbo_26_sbc__cplx [geometry_sbo_1_sbc_]: initial 0
- PP1_PSD_slash_PP1_minus_active_PSD_slash_PP1_sbo_27_sbc__slash_PP1_sbo_27_sbc__cplx [geometry_sbo_1_sbc_]: initial 0
- PP1_PSD_slash_PP1_minus_active_PSD_slash_PP1_sbo_28_sbc__slash_PP1_sbo_28_sbc__cplx [geometry_sbo_1_sbc_]: initial 0
- PP1_PSD_slash_PP1_minus_active_PSD_slash_PP1_sbo_29_sbc__slash_PP1_sbo_29_sbc__cplx [geometry_sbo_1_sbc_]: initial 0
- PP1_PSD_slash_PP1_minus_active_PSD_slash_PP1_sbo_30_sbc__slash_PP1_sbo_30_sbc__cplx [geometry_sbo_1_sbc_]: initial 0
- PP1_PSD_slash_PP1_minus_active_PSD_slash_PP1_sbo_31_sbc__slash_PP1_sbo_31_sbc__cplx [geometry_sbo_1_sbc_]: initial 0
- PP1_PSD_slash_PP1_minus_active_PSD_slash_Deph_minus_thr305a_slash_Deph_minus_thr305a_cplx [geometry_sbo_1_sbc_]: initial 0
- PKC_minus_active [geometry]: initial 0.1
- PKC_minus_active_slash_PKC_minus_phosph_minus_neurogranin_slash_PKC_minus_phosph_minus_neurogranin_cplx [geometry]: initial 0.00538593
- PKC_minus_active_slash_PKC_minus_phosph_minus_ng_minus_CaM_slash_PKC_minus_phosph_minus_ng_minus_CaM_cplx [geometry]: initial 0
- PKC_minus_active_slash_phosph_minus_AC2_slash_phosph_minus_AC2_cplx [geometry]: initial 4.00704e-05
- PKC_minus_active_slash_PKC_minus_phosph_minus_neurogranin_PSD_slash_PKC_minus_phosph_minus_neurogranin_PSD_cplx [geometry]: initial 0
- PKC_minus_active_slash_PKC_minus_phosph_minus_ng_minus_CaM_PSD_slash_PKC_minus_phosph_minus_ng_minus_CaM_PSD_cplx [geometry]: initial 0
- AMPAR_slash_GluR23_I [geometry]: initial 0.0925926
- AMPAR_slash_A_B [geometry]: initial 0
- AMPAR_slash_A831_star__B [geometry]: initial 0
- AMPAR_slash_A845_star__B [geometry]: initial 0
- AMPAR_slash_A831_star_845_star__B [geometry]: initial 0
- AMPAR_slash_A_B845_star_ [geometry]: initial 0
- AMPAR_slash_A845_star__B845_star_ [geometry]: initial 0
- AMPAR_slash_A831_star_845_star__B845_star_ [geometry]: initial 0
- AMPAR_slash_A845_star__B831_star_845_star_ [geometry]: initial 0
- AMPAR_slash_A835_star_845_star__B835_star_845_star_ [geometry]: initial 0
- AMPAR_slash_A_B831_star_845_star_ [geometry]: initial 0
- AMPAR_slash_A831_star__B831_star_845_star_ [geometry]: initial 0
- AMPAR_slash_A_B831_star_ [geometry]: initial 0
- AMPAR_slash_A845_star__B831_star_ [geometry]: initial 0
- AMPAR_slash_A831_star__B831_star_ [geometry]: initial 0
- AMPAR_slash_A831_star_845_star__B831_star_ [geometry]: initial 0
- AMPAR_slash_A831_star__B845_star_ [geometry]: initial 0
- AMPAR_memb_slash_A_B [geometry_sbo_1_sbc_]: initial 0
- AMPAR_memb_slash_A831_star__B [geometry_sbo_1_sbc_]: initial 0
- AMPAR_memb_slash_A_B831_star_ [geometry_sbo_1_sbc_]: initial 0
- AMPAR_memb_slash_A831_star__B831_star_ [geometry_sbo_1_sbc_]: initial 0
- AMPAR_memb_slash_A845_star__B [geometry_sbo_1_sbc_]: initial 0
- AMPAR_memb_slash_A831_star_845_star__B [geometry_sbo_1_sbc_]: initial 0
- AMPAR_memb_slash_A831_star_845_star__B831_star_ [geometry_sbo_1_sbc_]: initial 0
- AMPAR_memb_slash_A_B845_star_ [geometry_sbo_1_sbc_]: initial 0
- AMPAR_memb_slash_A845_star__B831_star_ [geometry_sbo_1_sbc_]: initial 0
- AMPAR_memb_slash_A845_star__B845_star_ [geometry_sbo_1_sbc_]: initial 0
- AMPAR_memb_slash_A831_star__B845_star_ [geometry_sbo_1_sbc_]: initial 0
- AMPAR_memb_slash_A_B831_star_845_star_ [geometry_sbo_1_sbc_]: initial 0
- AMPAR_memb_slash_A831_star__B831_star_845_star_ [geometry_sbo_1_sbc_]: initial 0
- AMPAR_memb_slash_A831_star_845_star__B845_star_ [geometry_sbo_1_sbc_]: initial 0
- AMPAR_memb_slash_A845_star__B831_star_845_star_ [geometry_sbo_1_sbc_]: initial 0
- AMPAR_memb_slash_A835_star_845_star__B835_star_845_star_ [geometry_sbo_1_sbc_]: initial 0
- AMPAR_memb_slash_GluR23_M [geometry_sbo_1_sbc_]: initial 3.5
- AMPAR_memb_slash_Anchor [geometry_sbo_1_sbc_]: initial 27.3333
- CaMKII_slash_basal_CaMKII_cyt [geometry]: initial 2; fixed
- CaMKII_slash_basal_CaMKII_PSD_control [geometry_sbo_1_sbc_]: initial 2; fixed
- AC_slash_ATP [geometry]: initial 2000; fixed. ATP is present in all cells between 2 and 10 mM. See Lehninger
- PKC_minus_control [geometry]: initial 0.1; fixed
- Ca_control_cyt [geometry]: initial 0.08; fixed
- Ca_control_PSD [geometry_sbo_1_sbc_]: initial 0.08; fixed
- CaMKII_slash_tot_CaM_CaMKII [geometry]: initial 0; fixed
- CaMKII_slash_tot_autonomous_CaMKII [geometry]: initial 2; fixed
- CaMKII_slash_tot_CaMKII_cyt [geometry]: initial 22
- CaMKII_slash_act_CaMKII_cyt [geometry]: initial 2
- CaMKII_slash_tot_minus_auto_minus_PSD [geometry_sbo_1_sbc_]: initial 2; fixed
- CaMKII_slash_tot_CaMKII_PSD [geometry_sbo_1_sbc_]: initial 2
- CaMKII_slash_actCaMKII_minus_PSD [geometry_sbo_1_sbc_]: initial 2; fixed
- CaMKII_slash_tot_minus_CaM_minus_CaMKII_minus_PSD [geometry_sbo_1_sbc_]: initial 0; fixed
- CaMKII_slash_286P_minus_PSD [geometry_sbo_1_sbc_]: initial 0
- AMPAR_slash_I_845 [geometry]: initial 0
- AMPAR_slash_I_845_minus_P [geometry]: initial 0
- AMPAR_slash_I_845_PP [geometry]: initial 0
- AMPAR_slash_tot_I_GluR12 [geometry]: initial 0
- AMPAR_slash_total_Int [geometry]: initial 0
- AMPAR_memb_slash_Ser845_minus_PP [geometry_sbo_1_sbc_]: initial 0
- AMPAR_memb_slash_Ser845_minus_P [geometry_sbo_1_sbc_]: initial 0
- AMPAR_memb_slash_Ser845 [geometry_sbo_1_sbc_]: initial 0
- AMPAR_memb_slash_tot_mem_GluR12 [geometry_sbo_1_sbc_]: initial 0
- AMPAR_memb_slash_total_mem [geometry_sbo_1_sbc_]: initial 0
- AMPAR_memb_slash_Ser831 [geometry_sbo_1_sbc_]: initial 0
- AMPAR_memb_slash_Ser831_minus_P [geometry_sbo_1_sbc_]: initial 0
- AMPAR_memb_slash_Ser831_minus_PP [geometry_sbo_1_sbc_]: initial 0

Reactions
1. CaMKII_slash_CaMKII_minus_bind_minus_CaM: CaM_slash_CaM_minus_Ca4 [geometry] + CaMKII_slash_CaMKII [geometry] <=> CaMKII_slash_CaMKII_minus_CaM [geometry]
   rate = kf * CaM_slash_CaM_minus_Ca4 * CaMKII_slash_CaMKII - kb * CaMKII_slash_CaMKII_minus_CaM
   with kf = 4.49997e-15 litre^2 10^-6 mole^-1 second^-1, kb = 4.5e-16 litre second^-1
   This is tricky. There is some cooperativity here arising from interactions between the subunits of the CAMKII holoenzyme. However, the stoichiometry is 1. Kb/Kf = 6e4 #/cell. Rate is fast (see Hanson et al Neuron 12 943-956 1994) so lets say kb = 10. This gives kf = 1.6667e-4 H&S AnnRev Biochem 92 give tau for dissoc as 0.2 sec at low Ca, 0.4 at high. Low Ca = 100 nM = physiol.
2. CaMKII_slash_CaMK_minus_thr286_minus_bind_minus_CaM: CaMKII_slash_CaMKII_minus_thr286 [geometry] + CaM_slash_CaM_minus_Ca4 [geometry] <=> CaMKII_slash_CaMKII_minus_thr286_star__minus_CaM [geometry]
   rate = kf * CaMKII_slash_CaMKII_minus_thr286 * CaM_slash_CaM_minus_Ca4 - kb * CaMKII_slash_CaMKII_minus_thr286_star__minus_CaM
   with kf = 9.00169e-14 litre^2 10^-6 mole^-1 second^-1, kb = 9e-18 litre second^-1
   Affinity is up 1000X. Time to release is about 20 sec, so the kb is OK at 0.1 This makes Kf around 1.6666e-3
3. CaMKII_slash_back_2: CaMKII_slash_CaMKII_minus_thr305_minus_PSD [geometry_sbo_1_sbc_] <=> CaMKII_slash_CaMK_minus_thr305 [geometry] + CaMKII_slash_NMDAR [geometry_sbo_1_sbc_]
   rate = kf * CaMKII_slash_CaMKII_minus_thr305_minus_PSD - kb * CaMKII_slash_CaMK_minus_thr305 * CaMKII_slash_NMDAR
   with kf = 3e-18 litre second^-1, kb = 5.4e-21 litre^2 10^-6 mole^-1 second^-1
   Same as for back_1
4. CaMKII_slash_back_1: CaMKII_slash_CaMKII_minus_PSD [geometry_sbo_1_sbc_] <=> CaMKII_slash_CaMKII [geometry] + CaMKII_slash_NMDAR [geometry_sbo_1_sbc_]
   rate = kf * CaMKII_slash_CaMKII_minus_PSD - kb * CaMKII_slash_CaMKII * CaMKII_slash_NMDAR
   with kf = 3e-18 litre second^-1, kb = 5.4e-21 litre^2 10^-6 mole^-1 second^-1
   Rates set by the translocation experiments of Shen and Meyer, Science 1999.
5. CaMKII_slash_transloc_1: CaMKII_slash_CaMKII_minus_CaM [geometry] + CaMKII_slash_NMDAR [geometry_sbo_1_sbc_] <=> CaMKII_slash_CaMKII_minus_CaM_minus_PSD [geometry_sbo_1_sbc_]
   rate = kf * CaMKII_slash_CaMKII_minus_CaM * CaMKII_slash_NMDAR - kb * CaMKII_slash_CaMKII_minus_CaM_minus_PSD
   with kf = 1.08e-20 litre^2 10^-6 mole^-1 second^-1, kb = 0 litre second^-1
   Rates to match curve in fig2 from Shen and Meyer, Science 284:162-166(1999), calculated for 6:1 alpha:beta CaMKII heterodimers
6. CaMKII_slash_transloc_2: CaMKII_slash_CaMKII_minus_thr286_star__minus_CaM [geometry] + CaMKII_slash_NMDAR [geometry_sbo_1_sbc_] <=> CaMKII_slash_CaMKII_minus_thr286_minus_CaM_minus_PSD [geometry_sbo_1_sbc_]
   rate = kf * CaMKII_slash_CaMKII_minus_thr286_star__minus_CaM * CaMKII_slash_NMDAR - kb * CaMKII_slash_CaMKII_minus_thr286_minus_CaM_minus_PSD
   with kf = 1.08e-20 litre^2 10^-6 mole^-1 second^-1, kb = 0 litre second^-1
   Same as for transloc_1
7. CaMKII_slash_Stoch_Basal_CaMKII_PSD: CaMKII_slash_basal_CaMKII_PSD_control [geometry_sbo_1_sbc_] <=> CaMKII_slash_basal_CaMKII_PSD [geometry_sbo_1_sbc_]
   rate = kf * CaMKII_slash_basal_CaMKII_PSD_control - kb * CaMKII_slash_basal_CaMKII_PSD
   with kf = 1e-17 litre second^-1, kb = 1e-17 litre second^-1